Menaquinone biosynthesis in Shewanella frigidimarina (strain NCIMB 400)

Class: Quinol/quinone metabolism

Member: 2-succinyl-5-enolpyruvyl-6-hydroxy-3-cyclohexene-1-carboxylate synthase, gene menD (Sfri_0282), UniProt Q089C0, EC 2.2.1.9
  isochorismate + 2-oxoglutarate + H(+) = 5-enolpyruvoyl-6-hydroxy-2-succinyl-cyclohex-3-ene-1-carboxylate + CO2 [RHEA:25593]
  Cofactors: Mg(2+), Mn(2+), thiamine diphosphate
  Evidence for the pathway: by sequence model

Sub-pathway: menaquinol from 1,4-dihydroxy-2-naphthoate
Step 2 of 2: Ubiquinone/menaquinone biosynthesis C-methyltransferase UbiE, gene ubiE (Sfri_0475), UniProt Q088H8, EC 2.1.1.163, 2.1.1.201
  a 2-demethylmenaquinol + S-adenosyl-L-methionine = a menaquinol + S-adenosyl-L-homocysteine + H(+) [RHEA:42640]
  a 2-methoxy-6-(all-trans-polyprenyl)benzene-1,4-diol + S-adenosyl-L-methionine = a 5-methoxy-2-methyl-3-(all-trans-polyprenyl)benzene-1,4-diol + S-adenosyl-L-homocysteine + H(+) [RHEA:28286]
  Function: Methyltransferase required for the conversion of demethylmenaquinol (DMKH2) to menaquinol (MKH2) and the conversion of 2-polyprenyl-6-methoxy-1,4-benzoquinol (DDMQH2) to 2-polyprenyl-3-methyl-6-methoxy-1,4-benzoquinol (DMQH2).
  Evidence for the pathway: by sequence model
